Ligand: abscisic acid
Type: natural product

Targets:
1. TAS2R4 [TAS2R4] (antagonist; pIC50 4.5; human; PMID 25844797)
2. LanC like 2 [LANCL2] (binding; pKd 8.0; human; PMID 17389374)